Category: Bacterial ribosomal protein bS18
Organism: Homo sapiens
Source: UniProt family, family

Members (3):
MRPS18A, MRPS18B, MRPS18C